Pathway: 7,8-dihydroneopterin triphosphate biosynthesis
Organism: Bacillus cereus (strain AH820)

Class: Cofactor biosynthesis

Sub-pathway: 7,8-dihydroneopterin triphosphate from GTP
Step 1 of 1: GTP cyclohydrolase 1, gene folE (BCAH820_1605), UniProt B7JGZ6, EC 3.5.4.16
  GTP + H2O = 7,8-dihydroneopterin 3'-triphosphate + formate + H(+) [RHEA:17473]
  Evidence for the pathway: by sequence model
